Regulon: Fnr regulon
Species: Shewanella sp MR-7
Database: RegPrecise 3
Biological process: Anaerobic metabolism
Effector: Oxygen
Regulator family: CRP
Regulator locus tag: Shewmr7_1961
Regulog: Fnr - Shewanellaceae
Regulator type: Transcription factor
Size: 94 genes in 33 operons
Method: comparative genomics reconstruction; positions are relative to the first gene's start codon

Regulated operons:
- ydhD. Site: GTGATGTGAATCAT at -153 (score 4.5). Genes: ydhD (Shewmr7_1648): Glutaredoxin-related protein.
- mtrD-mtrE-mtrF. Site: TTTACCTAGATCAA at -353 (score 4.2). Genes: mtrD (Shewmr7_2574): Periplasmic decaheme cytochrome c, MtrD; mtrE (Shewmr7_2575): Outer membrane protein, MtrE; mtrF (Shewmr7_2576): Decaheme cytochrome c, MtrF.
- narK. Site: TTGATTTACATCAA at -75 (score 4.9). Genes: narK (Shewmr7_2301): Nitrate/nitrite antiporter.
- cyaB. Site: TTGATCCAGATCAC at -158 (score 4.6). Genes: cyaB (Shewmr7_2949): Adenylate cyclase (EC 4.6.1.1).
- hupE. Site: GTGATAAGGATCAA at -92 (score 4.2). Genes: hupE (Shewmr7_3629): Predicted metal transporter.
- fdhX2-fdhA2-fdhB2-fdhC2. Site: CTGTTCTAGATCAA at -182 (score 4.3). Genes: fdhX2 (Shewmr7_3794): Formate dehydrogenase, subunit or accessory protein; fdhA2 (Shewmr7_3795): Formate dehydrogenase, major subunit (EC 1.2.1.2); fdhB2 (Shewmr7_3796): Formate dehydrogenase, iron-sulfur subunit (EC 1.2.1.2); fdhC2 (Shewmr7_3797): Formate dehydrogenase, gamma subunit (EC 1.2.1.2).
- fdhD-SO4502. Site: TTGAGGTGGATCAT at -183 (score 4.8). Genes: fdhD (Shewmr7_3785): Formate dehydrogenase chain D (EC 1.2.1.2); SO4502 (Shewmr7_3784): Conserved hupothetical protein.
- nrfA. Site: TTGATCTAGCGCAA at -104 (score 5). Genes: nrfA (Shewmr7_3363): Nitrite reductase, cytochrome c(552) (EC 1.7.2.2).
- cydA-cydB-ybgT. Site: TTGATTTGAATCAA at -338 (score 4.9). Genes: cydA (Shewmr7_1310): Cytochrome d ubiquinol oxidase, subunit I (EC 1.10.3.-); cydB (Shewmr7_1311): Cytochrome d ubiquinol oxidase, subunit II (EC 1.10.3.-); ybgT (Shewmr7_1312): Cyd operon protein YbgT.
- coxB-coxA-coxZ-coxC. Site: GTGATCTTGATCAA at -313 (score 4.9). Genes: coxB (Shewmr7_3864): Cytochrome c oxidase, polypeptide II (EC 1.9.3.1); coxA (Shewmr7_3865): Cytochrome c oxidase, polypeptide I (EC 1.9.3.1); coxZ (Shewmr7_3866): Cytochrome c oxidase biogenesis protein, predicted copper delivery; coxC (Shewmr7_3867): Cytochrome c oxidase, polypeptide III (EC 1.9.3.1).
- gltP. Site: GTGATATAGATCAT at -122 (score 4.7). Genes: gltP (Shewmr7_3259): Sodium/glutamate symport protein.
- ompW. Site: TTGATTTGGATCAA at -103 (score 5.2). Genes: ompW (Shewmr7_2668): Outer membrane protein W precursor.
- narQ-narP. Site: TTGCGCTAGATCAA at -135 (score 4.9). Genes: narQ (Shewmr7_3364): Nitrate/nitrite sensor protein NarQ (EC 2.7.3.-); narP (Shewmr7_3365): Nitrate/nitrite response regulator protein NarP, LuxR family.
- etfD. Site: TTGATCCGCTTCAA at -202 (score 4.3). Genes: etfD (Shewmr7_3749): Electron transfer flavoprotein-ubiquinone oxidoreductase (EC 1.5.5.1).
- narX-narL. Site: TTGATGTAAATCAA at -341 (score 5.1). Genes: narX (Shewmr7_2300): Nitrate/nitrite sensor protein NarX (EC 2.7.3.-); narL (Shewmr7_2299): Nitrate/nitrite response regulator protein NarL, LuxR family.
- napE2-napD2-napA2-napB2-napC2. Site: ATGATCTGGATCAA at -164 (score 5.4). Genes: napE2 (Shewmr7_2137): Periplasmic nitrate reductase component NapE; napD2 (Shewmr7_2136): Periplasmic nitrate reductase component NapD; napA2 (Shewmr7_2135): Periplasmic nitrate reductase precursor (EC 1.7.99.4); napB2 (Shewmr7_2134): Nitrate reductase cytochrome c550-type subunit; napC2 (Shewmr7_2133): Cytochrome c-type protein NapC.
- aer. Site: GTGAGCTTAATCAA at -80 (score 4.2). Genes: aer (Shewmr7_1220): Aerotaxis sensor receptor protein.
- nrfX-nrfB-nrfC-nrfD. Site: GTGATCTGTGTCAA at -95 (score 4.1). Genes: nrfX (Shewmr7_3838): Nitrite reductase, predicted component; nrfB (Shewmr7_3837): Nitrite reductase, subunit B; nrfC (Shewmr7_3836): Nitrite reductase, 4Fe-4S ferredoxin subunit; nrfD (Shewmr7_3835): Nitrite reductase, cytochrome c subunit.
- nqrA1-nqrB1-nqrC1-nqrD1-nqrE1-nqrF1. Site: TTGATGTGAATCCA at -145 (score 4.3). Genes: nqrA1 (Shewmr7_3272): Na(+)-translocating NADH-quinone reductase, subunit A (EC 1.6.5.-); nqrB1 (Shewmr7_3271): Na(+)-translocating NADH-quinone reductase, subunit B (EC 1.6.5.-); nqrC1 (Shewmr7_3270): Na(+)-translocating NADH-quinone reductase, subunit C (EC 1.6.5.-); nqrD1 (Shewmr7_3269): Na(+)-translocating NADH-quinone reductase, subunit D (EC 1.6.5.-); nqrE1 (Shewmr7_3268): Na(+)-translocating NADH-quinone reductase, subunit E (EC 1.6.5.-); nqrF1 (Shewmr7_3267): Na(+)-translocating NADH-quinone reductase, subunit F (EC 1.6.5.-).
- napD-napA-napG-napH-napB. Site: TTGATCCCGATCGA at -145 (score 4.2). Genes: napD (Shewmr7_3317): Periplasmic nitrate reductase component NapD; napA (Shewmr7_3318): Periplasmic nitrate reductase precursor (EC 1.7.99.4); napG (Shewmr7_3319): Periplasmic nitrate reductase, ferredoxin-type protein NapG; napH (Shewmr7_3320): Polyferredoxin NapH (periplasmic nitrate reductase); napB (Shewmr7_3321): Nitrate reductase cytochrome c550-type subunit.
- ccoN-ccoO-ccoQ-ccoP-ccoH-ccoI-ccoS-ccoX-fnr. Sites: TTGATCTAGATCAA at -210 (score 5.6); TTGACATGGCTCAA at -167 (score 4.2). Genes: ccoN (Shewmr7_1969): Cytochrome c oxidase, cbb3-type, subunit CcoN (EC 1.9.3.1); ccoO (Shewmr7_1968): Cytochrome c oxidase, cbb3-type, subunit CcoO (EC 1.9.3.1); ccoQ (Shewmr7_1967): Cytochrome c oxidase, cbb3-type, subunit CcoQ (EC 1.9.3.1); ccoP (Shewmr7_1966): Cytochrome c oxidase, cbb3-type, subunit CcoP (EC 1.9.3.1); ccoH (Shewmr7_1965): Cytochrome c oxidase, cbb3-type, biogenesis protein CcoH; ccoI (Shewmr7_1964): Cytochrome c oxidase, maturation protein CcoI; Copper-translocating P-type ATPase (EC 3.6.3.4); ccoS (Shewmr7_1963): Cytochrome c oxidase, maturation protein CcoS, involved in heme b insertion; ccoX (Shewmr7_1962): Cytochrome c oxidase, cbb3-type, predicted component; fnr (Shewmr7_1961): Anaerobic metabolism transcriptional regulator Fnr, Fnr family.
- hmp. Site: TTGATCCAAATCAA at -68 (score 5). Genes: hmp (Shewmr7_3077): Nitric oxide dioxygenase (EC 1.14.12.17).
- lldP-dld. Site: ATGATCTAGATCAT at -177 (score 5.3). Genes: lldP (Shewmr7_2807): L-lactate permease; dld (Shewmr7_2808): Predicted lactate dehydrogenase, Fe-S protein, FAD/FMN-containing.
- Sama_2599. Site: TTGATTTACATCAC at -82 (score 4.3). Genes: Sama_2599 (Shewmr7_2028): Predicted lipoprotein.
- hyaA-hyaB-hyaC-hyaD-hyaE-hyaF. Sites: TAGATCTGCATCAT at -162 (score 4.3); TTGATATGCATCAA at -102 (score 4.8). Genes: hyaA (Shewmr7_2155): Ni/Fe-hydrogenase, small chain precursor (EC 1.12.5.1); hyaB (Shewmr7_2156): Ni/Fe-hydrogenase, large chain (EC 1.12.5.1); hyaC (Shewmr7_2157): Ni/Fe hydrogenase, cytochrome b subunit (EC 1.12.5.1); hyaD (Shewmr7_2158): Ni/Fe hydrogenase, maturation protease (EC 1.12.5.1); hyaE (Shewmr7_2159): Ni/Fe hydrogenase, predicted component (EC 1.12.5.1); hyaF (Shewmr7_2160): Ni/Fe hydrogenase, metallocenter assembly protein (EC 1.12.5.1).
- nrdD-nrdG. Site: ATGATCTGGATCAT at -121 (score 5.2). Genes: nrdD (Shewmr7_2511): Ribonucleotide reductase of class III (anaerobic), large subunit (EC 1.17.4.2); nrdG (Shewmr7_2510): Ribonucleotide reductase of class III (anaerobic), activating protein (EC 1.97.1.4).
- bfr2-bfr1. Site: TTGATTTAGATCAA at -43 (score 5.3). Genes: bfr2 (Shewmr7_0982): Bacterioferritin; bfr1 (Shewmr7_0983): Bacterioferritin.
- feoA-feoB. Site: TTGATCTAGGTAAA at -87 (score 4.3). Genes: feoA (Shewmr7_2573): Ferrous iron transport protein A; feoB (Shewmr7_2572): Ferrous iron transport protein B.
- SO0579. Site: TTGATATAAATCAA at -154 (score 4.9). Genes: SO0579 (Shewmr7_3451): Predicted serine/threonine protein kinase.
- frdC1-frdA-frdB. Site: TTGATCTAACTCAG at -102 (score 4.3). Genes: frdC1 (Shewmr7_3622): Fumarate reductase, cytochrome b subunit; frdA (Shewmr7_3621): Fumarate reductase, flavoprotein subunit; frdB (Shewmr7_3620): Fumarate reductase, iron-sulfur protein (EC 1.3.99.1).
- moaA-moaC-moaD-moaE-modA-modB-modC. Site: TTGAAGCGGATCAA at -152 (score 4.7). Genes: moaA (Shewmr7_3748): Molybdenum cofactor biosynthesis protein MoaA; moaC (Shewmr7_3747): Molybdenum cofactor biosynthesis protein MoaC; moaD (Shewmr7_3746): Molybdenum cofactor biosynthesis protein D; moaE (Shewmr7_3745): Molybdenum cofactor biosynthesis protein MoaE; modA (Shewmr7_3744): Molybdenum ABC transporter, substrate-binding protein (TC 3.A.1.8.1); modB (Shewmr7_3743): Molybdenum ABC transporter, permease protein (TC 3.A.1.8.1); modC (Shewmr7_3742): Molybdenum ABC transporter, ATP-binding protein (TC 3.A.1.8.1).
- SO4504-SO4505-SO4506-SO4507-fdhX-fdhA1-fdhB1-fdhC1. Site: ATGATCCACCTCAA at -127 (score 4.5). Genes: SO4504 (Shewmr7_3786): Conserved hypothetical protein; SO4505 (Shewmr7_3787): Predicted formate dehydrogenase associated protein; SO4506 (Shewmr7_3788): Predicted iron-sulfur cluster-binding protein; SO4507 (Shewmr7_3789): Predicted formate dehydrogenase-specific chaperone; fdhX (Shewmr7_3790): Formate dehydrogenase subunit or accessory protein; fdhA1 (Shewmr7_3791): Formate dehydrogenase, major subunit (EC 1.2.1.2); fdhB1 (Shewmr7_3792): Formate dehydrogenase, iron-sulfur subunit (EC 1.2.1.2); fdhC1 (Shewmr7_3793): Formate dehydrogenase, gamma subunit.
- uspE. Site: TTGATCTAGAACAA at -72 (score 4.9). Genes: uspE (Shewmr7_1960): Universal stress protein E.
